EC 3.5.4.4: adenosine deaminase (BRENDA) (part 4 of 6)
Reaction: adenosine + H2O = Inosine + NH3

Larson, E.T.; Deng, W.; Krumm, B.E.; Napuli, A.; Mueller, N.; Van Voorhis, W.C.; Buckner, F.S.; Fan, E.; Lauricella, A.; DeTitta, G.; Luft, J.; Zucker, F.; Hol, W.G.; Verlinde, C.L.; Merritt, E.A. Structures of substrate- and inhibitor-bound adenosine deaminase from a human malaria parasite show a dramatic conformational change and shed light on drug selectivity (2008), J. Mol. Biol., 381, 975-988.
Organisms: Plasmodium vivax
Protein: ADA (A5KE01)
Natural substrates and products: 5'-methylthioadenosine + H2O => 5'-methylthioinosine + NH3 (adenosine deaminase has a secondary function in recycling methylthiopurines from the polyamine biosynthetic pathway); adenosine + H2O => inosine + NH3
Substrates and products: 5'-methylthioadenosine + H2O => 5'-methylthioinosine + NH3
Metals and ions: Zn2+
Inhibitors (-): 2'-deoxycoformycin
Crystal structure: crystal structure of adenosine deaminase from Plasmodium vivax in complex with inhibitor, 2-deoxycoformycin (pentostatin), 33% PEG 20000, 0.1 M TAPS (pH 9.0), 0.1 M Sodium phosphate (monobasic), 16% acetonitrile, 5 mM adenosine, pH 7.0, vapor diffusion, sitting drop, temperature 298K, space group C 2 2 21, X-ray diffraction structure determination and analysis at 2.3 A resolution, molecular modeling, crystal structure of adenosine deaminase from Plasmodium vivax in complex with adenosine, space group C 2 2 21, X-ray diffraction structure determination and analysis at 1.89 A resolution, crystal structure of adenosine deaminase from Plasmodium vivax in complex with guanosine, 27.3% PEG 20000, 0.1 M CHES (pH 9.5), 0.1 M Sodium phosphate monobasic, 5 mM guanosine, vapor diffusion, sitting drop, temperature 293K, space group C 2 2 21, X-ray diffraction structure determination and analysis at 2.19 A resolution, these structures highlight a drastic conformational change in plasmodial adenosine deaminase upon substrate binding, these complexes illuminate the structural basis for the differential substrate specificity and potential drug selectivity between mammalian and parasite enzymes
Cloning: expression in Escherichia coli BL21(DE3)
Purification: using immobilized metal-affinity chromatography on a Ni-NTA column followed by size-exclusion chromatography on a HiLoad Superdex 200 column
Application: drug development (Plasmodium parasites lack enzymes critical for de novo purine synthesis and thus rely on purine salvage to supply precursors for nucleic acid synthesis and energy metabolism. Thus, the purine salvage pathway is an attractive drug target)
Names used: ADA; adenosine deaminase; PvADA

Gracia, E.; Cortes, A.; Meana, J.J.; Garcia-Sevilla, J.; Herhsfield, M.S.; Canela, E.I.; Mallol, J.; Lluis, C.; Franco, R.; Casado, V. Human adenosine deaminase as an allosteric modulator of human A(1) adenosine receptor: abolishment of negative cooperativity for [H](R)-pia binding to the caudate nucleus (2008), J. Neurochem., 107, 161-170.
Organisms: Homo sapiens
Natural substrates and products: adenosine + H2O -> inosine + NH3
Substrates and products: adenosine + H2O -> inosine + NH3 (adenosine deaminase markedly enhances the agonist and antagonist affinity and abolishes the negative cooperativity on agonist binding to human striatial adenosine A1 receptors)
Inhibitors (-): Hg2+; N6-methyladenosine; purine riboside
Ki: 0.008 mM for purine riboside (25°C, 50 mM Tris-HCl buffer, pH 7.4, enzyme concentration 1.5 nM); 0.018 mM for N6-methyladenosine (25°C, 50 mM Tris-HCl buffer, pH 7.4, enzyme concentration 1.5 nM)
KM: 0.026 mM for adenosine (25°C, 50 mM Tris-HCl buffer, pH 7.4, enzyme concentration 1.5 nM)
kcat: 180 s-1 for adenosine (25°C, 50 mM Tris-HCl buffer, pH 7.4, enzyme concentration 1.5 nM)
Specific activity: 2.2 µmol/min/mg (protamine sulfate supernatant); 52 µmol/min/mg (Q Sepharose chromatography); 260 µmol/min/mg (purine riboside Sepharose chromatography)
Subunits: dimer
Molecular weight: 41000 Da (SDS-PAGE, calculated value 40754)
Cloning: expression in Escherichia coli S Phi 3834
Purification: homogeneity, protamine sulfate treatment, Q Sepharose chromatography, purine riboside-Sepharose chromatography
Names used: ADA; Adenosine aminohydrolase; adenosine deaminase

Zaric, B.; Kuruc, V.; Milovancev, A.; Markovic, M.; Sarcev, T.; Canak, V.; Pavlovic, S. Differential diagnosis of tuberculous and malignant pleural effusions: what is the role of adenosine deaminase? (2008), Lung, 186, 233-240.
Organisms: Homo sapiens
Natural substrates and products: adenosine + H2O -> inosine + NH3
Application: diagnostics (adenosine deaminase is a very useful biochemical parameter in diagnostic analysis tuberculous pleural effusion. When combined with cytologic examination the results are even better)
Names used: ADA; adenosine deaminase

Tofovic, S.P.; Jackson, E.K.; Rafikova, O. Adenosine deaminase-adenosine pathway in hemolysis-associated pulmonary hypertension (2009), Med. Hypotheses, 72, 713-719.
Organisms: Homo sapiens
Natural substrates and products: adenosine + H2O -> inosine + NH3
Application: medicine (the adenosine deaminase-adenosine pathway plays a significant role in hemolytic-anemia-associated pulmonary hypertension, and modulation of this pathway may offer protective/therapeutic effects in hemolysis-associated pulmonary hypertension, in particular, under conditions of severe NO deficiency/NO resistance)
Names used: ADA; adenosine deaminase

Bhattacharjee, P.; Sharma, R. Antithetical effects of corticosterone and dibutyryl cAMP on adenosine deaminase in the gastrointestinal tract of chicken during postnatal development (2009), Mol. Cell. Biochem., 327, 79-86.
Organisms: Gallus gallus
Protein: ADA (Q5ZKP6) (Babcock Venkateswara 380, BV 380 breed)
Natural substrates and products: 2'-deoxyadenosine + H2O => 2'-deoxyinosine + NH3; adenosine + H2O => inosine + NH3
Activators (+): dibutyryl-cAMP (causes a significant increase in the activity level of adenosine deaminase depending on the regions of the gastrointestinal tract)
Inhibitors (-): corticosterone (inhibits the adenosine deaminase activity in an age- and region-specific manner)
Specific activity: the adenosine deaminase activity level is highest at day 1 in all the regions of chicken gastrointestinal tract and could be reduced or enhanced by corticosterone and dibutyryl cAMP, respectively, in an age-specific manner
Source tissue: gastrointestinal tract
Names used: ADA; adenosine deaminase

Alessandrini, L.; Ciuffreda, P.; Pavlovic, R.; Santaniello, E. Activity of adenosine deaminase and adenylate deaminase on adenosine and 2’, 3’-isopropylidene adenosine: role of the protecting group at different pH values (2008), Nucleosides Nucleotides Nucleic Acids, 27, 31-36.
Organisms: Bos taurus
Protein: mucosa, commercial preparation
Natural substrates and products: adenosine + H2O => inosine + NH3
Substrates and products: 2',3'-O-isopropylidene adenosine + H2O -> 2',3'-O-isopropylidene inosine + NH3
Specific activity: 0.06 µmol/min/mg (substrate 2’,3’-O-isopropylidene adenosine, pH 4.0); 0.2 µmol/min/mg (substrate adenosine, pH 4.0); 0.5 µmol/min/mg (substrate 2’,3’-O-isopropylidene adenosine, pH 5.0); 0.5 µmol/min/mg (substrate adenosine, pH 5.0); 0.6 µmol/min/mg (substrate 2’,3’-O-isopropylidene adenosine, pH 6.0); 0.8 µmol/min/mg (substrate 2’,3’-O-isopropylidene adenosine, pH 8.0); 0.9 µmol/min/mg (substrate 2’,3’-O-isopropylidene adenosine, pH 7.0); 1 µmol/min/mg (substrate adenosine, pH 6.0); 1 µmol/min/mg (substrate adenosine, pH 7.0); 1.1 µmol/min/mg (substrate adenosine, pH 8.0)
Source tissue: intestine
pH optimum: 6-8
pH range: 4-8 (ciADA activity on adenosine at pH values between 6.0 nd 8.0 remains constant and is lower at pH smaller than 6. The activity is not influenced by the presence of isoproylidene moiety in 2’,3’-O-isopropylidene adenosine within pH 5-8 range.)
Names used: adenosine deaminase; ciADA

Baba, K.; Hoosen, A.A.; Langeland, N.; Dyrhol-Riise, A.M. Adenosine deaminase activity is a sensitive marker for the diagnosis of tuberculous pleuritis in patients with very low CD4 counts (2008), PLoS ONE, 3, e2788.
Organisms: Homo sapiens
Natural substrates and products: adenosine + H2O => inosine + NH3
Application: diagnostics (adenosine deaminase analysis is a sensitive marker of tuberculous pleuritis even in HIV patients with very low CD4 counts in a high tuberculosis endemic region. The adenosine deaminase assay is inexpensive, rapid, and simple to perform and is of great value for the immediate diagnosis of tuberculous pleuritis while waiting for culture result and this has a positive impact on patient outcome)
Names used: ADA; adenosine deaminase

Kim, S.H.; Kim, Y.K.; Park, H.W.; Kim, S.H.; Kim, S.H.; Ye, Y.M.; Min, K.U.; Park, H.S. Adenosine deaminase and adenosine receptor polymorphisms in aspirin-intolerant asthma (2009), Respir. Med., 103, 356-363.
Organisms: Homo sapiens
Protein: ADA (P00813)
Application: medicine (genetic polymorphisms of adenosine receptors A1 and A2A are associated with aspirin-intolerant asthma, suggesting that adenosine might play a crucial role in the development of aspirin-intolerant asthma through interactions with the A1 and A2A receptors. In this study no association between ADA and aspirin-intolerant asthma development is found)
Names used: ADA; adenosine deaminase

Dikensoy, O.; Fakili, F.; Elbek, O.; Uysal, N. High adenosine deaminase activity in the pleural effusion of a patient with Legionnaires disease (2008), Respirology, 13, 473-474.
Organisms: Homo sapiens
Source tissue: pleural fluid
Application: diagnostics (adenosine deaminase activity in pleural effusions due to Legionnaires disease may be as high as that in pleural effusions due to tuberculosis. In countries where the prevalence of tuberculosis is high and pleural fluid adenosine deaminase activities are frequently measured, Legionnaires disease should be included in the differential diagnosis of an exudative pleural effusion with a high ADA activity)
Names used: ADA; adenosine deaminase

Altug, N.; Yueksek, N.; Agaoglu, Z.T.; Keles, I. Determination of adenosine deaminase activity in cattle naturally infected with Theileria annulata (2008), Trop. Anim. Health Prod., 40, 449-456.
Organisms: Bos taurus
Protein: cattle naturally infected with Theileria annulata
Natural substrates and products: adenosine + H2O => inosine + NH3
Specific activity: the serum adenosine deaminase activity increases significantly in all infected groups compared to control group (adenosine deaminase activity: 5.99 IU/l control group, 27.62 IU/l infected group)
Source tissue: serum
Application: diagnostics (increased serum adenosine deaminase activity in tropical theileriosis may reflect the involvement of the cellular immune responses)
Names used: ADA1 (ADA2 isoenzyme in cattle is absent); adenosine deaminase

Assaife-Lopes, N.; Wengert, M.; Pinheiro, A.A.; Landgraf, S.S.; Paes-de-Carvalho, R.; Leao-Ferreira, L.R.; Caruso-Neves, C. Adenosine deamination to inosine in isolated basolateral membrane from kidney proximal tubule: implications for modulation of the membrane-associated protein kinase A (2009), Arch. Biochem. Biophys., 486, 44-50.
Organisms: Sus scrofa
Substrates and products: adenosine + H2O -> inosine + NH3; ADA is associated with the Galphai-3 protein-coupled A1 receptor
Inhibitors (-): erythro-9-(2-hydroxy-3-nonyl)adenine (ADA-specific inhibitor, almost complete inhibition at 0.00005 mM)
Source tissue: proximal tubule
Subunits: x * 45000, SDS-PAGE
Molecular weight: 45000 Da (SDS-PAGE)
Names used: ADA

Ho, M.C.; Cassera, M.B.; Madrid, D.C.; Ting, L.M.; Tyler, P.C.; Kim, K.; Almo, S.C.; Schramm, V.L. Structural and metabolic specificity of methylthiocoformycin for malarial adenosine deaminases (2009), Biochemistry, 48, 9618-9626.
Organisms: Plasmodium berghei, Plasmodium cynomolgi, Plasmodium falciparum, Plasmodium gallinaceum, Plasmodium knowlesi, Plasmodium vivax
Substrates and products: 5'-methylthioadenosine + H2O -> 5'-methylthioinosine + NH3 [Plasmodium knowlesi, Plasmodium falciparum, Plasmodium berghei, Plasmodium vivax, Plasmodium cynomolgi]; adenosine + H2O -> inosine + NH3 [Plasmodium knowlesi, Plasmodium falciparum, Plasmodium berghei, Plasmodium vivax, Plasmodium gallinaceum, Plasmodium cynomolgi]; Plasmodium gallinaceum ADA does not have significant activity for 5'-methylthioadenosine [Plasmodium gallinaceum]
Inhibitors (-): 5'-methylthiocoformycin (specific transition state analogue inhibitor of Plasmodium ADA) [Plasmodium berghei, Plasmodium cynomolgi, Plasmodium knowlesi, Plasmodium vivax]; 5'-methylthiocoformycin (specific transition state analogue inhibitor of Plasmodium ADA, 5'-methylthiocoformycin is a subnanomolar inhibitor of Plasmodium falciparum ADA and demonstrates more than 20000fold selectivity relative to human ADA) [Plasmodium falciparum]; 5'-methylthiocoformycin (poor inhibitor of Plasmodium gallinaceum ADA) [Plasmodium gallinaceum]; coformycin (powerful picomolar inhibitor of ADA) [Plasmodium berghei, Plasmodium cynomolgi, Plasmodium falciparum, Plasmodium gallinaceum, Plasmodium knowlesi, Plasmodium vivax]; D-coformycin (powerful picomolar inhibitor of ADA) [Plasmodium berghei, Plasmodium cynomolgi, Plasmodium falciparum, Plasmodium gallinaceum, Plasmodium knowlesi, Plasmodium vivax]
Ki: 0.0000015 mM for D-coformycin (mutant enzyme D172E, in 100 mM Tris-HCl buffer (pH 8.0), temperature not specified in the publication) [Plasmodium vivax]; 0.0000018 mM for D-coformycin (mutant enzyme D172A, in 100 mM Tris-HCl buffer (pH 8.0), temperature not specified in the publication) [Plasmodium vivax]; 0.0000023 mM for D-coformycin (wild type enzyme, in 100 mM Tris-HCl buffer (pH 8.0), temperature not specified in the publication) [Plasmodium berghei]; 0.0000032 mM for 5'-methylthiocoformycin (wild type enzyme, in 100 mM Tris-HCl buffer (pH 8.0), temperature not specified in the publication) [Plasmodium falciparum]; 0.0000034 mM for D-coformycin (wild type enzyme, in 100 mM Tris-HCl buffer (pH 8.0), temperature not specified in the publication) [Plasmodium knowlesi]; 0.0000047 mM for D-coformycin (wild type enzyme, in 100 mM Tris-HCl buffer (pH 8.0), temperature not specified in the publication) [Plasmodium gallinaceum]; 0.000007 mM for D-coformycin (wild type enzyme, in 100 mM Tris-HCl buffer (pH 8.0), temperature not specified in the publication) [Plasmodium cynomolgi]; 0.0000074 mM for D-coformycin (wild type enzyme, in 100 mM Tris-HCl buffer (pH 8.0), temperature not specified in the publication) [Plasmodium vivax]; 0.000014 mM for 5'-methylthiocoformycin (wild type enzyme, in 100 mM Tris-HCl buffer (pH 8.0), temperature not specified in the publication) [Plasmodium berghei]; 0.000014 mM for D-coformycin (wild type enzyme, in 100 mM Tris-HCl buffer (pH 8.0), temperature not specified in the publication) [Plasmodium falciparum]; 0.00002 mM for 5'-methylthiocoformycin (wild type enzyme, in 100 mM Tris-HCl buffer (pH 8.0), temperature not specified in the publication) [Plasmodium vivax]; 0.00003 mM for 5'-methylthiocoformycin (wild type enzyme, in 100 mM Tris-HCl buffer (pH 8.0), temperature not specified in the publication) [Plasmodium cynomolgi]; 0.000048 mM for 5'-methylthiocoformycin (wild type enzyme, in 100 mM Tris-HCl buffer (pH 8.0), temperature not specified in the publication) [Plasmodium knowlesi]; 0.029 mM for 5'-methylthiocoformycin (wild type enzyme, in 100 mM Tris-HCl buffer (pH 8.0), temperature not specified in the publication) [Plasmodium gallinaceum]
KM: 0.0044 mM for 5'-methylthioadenosine (wild type enzyme, in 100 mM Tris-HCl buffer (pH 8.0), temperature not specified in the publication) [Plasmodium berghei]; 0.0087 mM for 5'-methylthioadenosine (wild type enzyme, in 100 mM Tris-HCl buffer (pH 8.0), temperature not specified in the publication) [Plasmodium cynomolgi]; 0.0095 mM for 5'-methylthioadenosine (wild type enzyme, in 100 mM Tris-HCl buffer (pH 8.0), temperature not specified in the publication) [Plasmodium vivax]; 0.022 mM for 5'-methylthioadenosine (wild type enzyme, in 100 mM Tris-HCl buffer (pH 8.0), temperature not specified in the publication) [Plasmodium knowlesi]; 0.032 mM for adenosine (wild type enzyme, in 100 mM Tris-HCl buffer (pH 8.0), temperature not specified in the publication) [Plasmodium gallinaceum]; 0.057 mM for adenosine (wild type enzyme, in 100 mM Tris-HCl buffer (pH 8.0), temperature not specified in the publication) [Plasmodium berghei]; 0.06 mM for adenosine (wild type enzyme, in 100 mM Tris-HCl buffer (pH 8.0), temperature not specified in the publication) [Plasmodium vivax]; 0.083 mM for adenosine (mutant enzyme D172E, in 100 mM Tris-HCl buffer (pH 8.0), temperature not specified in the publication) [Plasmodium vivax]; 0.087 mM for adenosine (wild type enzyme, in 100 mM Tris-HCl buffer (pH 8.0), temperature not specified in the publication) [Plasmodium cynomolgi]; 0.088 mM for adenosine (wild type enzyme, in 100 mM Tris-HCl buffer (pH 8.0), temperature not specified in the publication) [Plasmodium falciparum]; 0.104 mM for adenosine (mutant enzyme D172A, in 100 mM Tris-HCl buffer (pH 8.0), temperature not specified in the publication) [Plasmodium vivax]; 0.115 mM for 5'-methylthioadenosine (wild type enzyme, in 100 mM Tris-HCl buffer (pH 8.0), temperature not specified in the publication) [Plasmodium falciparum]; 0.12 mM for adenosine (wild type enzyme, in 100 mM Tris-HCl buffer (pH 8.0), temperature not specified in the publication) [Plasmodium knowlesi]
kcat: 0.13 s-1 for 5'-methylthioadenosine (wild type enzyme, in 100 mM Tris-HCl buffer (pH 8.0), temperature not specified in the publication) [Plasmodium vivax]; 0.31 s-1 for 5'-methylthioadenosine (wild type enzyme, in 100 mM Tris-HCl buffer (pH 8.0), temperature not specified in the publication) [Plasmodium cynomolgi]; 0.35 s-1 for 5'-methylthioadenosine (wild type enzyme, in 100 mM Tris-HCl buffer (pH 8.0), temperature not specified in the publication) [Plasmodium berghei]; 0.51 s-1 for 5'-methylthioadenosine (wild type enzyme, in 100 mM Tris-HCl buffer (pH 8.0), temperature not specified in the publication) [Plasmodium knowlesi]; 1.8 s-1 for adenosine (wild type enzyme, in 100 mM Tris-HCl buffer (pH 8.0), temperature not specified in the publication) [Plasmodium vivax]; 1.9 s-1 for adenosine (wild type enzyme, in 100 mM Tris-HCl buffer (pH 8.0), temperature not specified in the publication) [Plasmodium gallinaceum]; 4.7 s-1 for adenosine (wild type enzyme, in 100 mM Tris-HCl buffer (pH 8.0), temperature not specified in the publication) [Plasmodium berghei]; 5.3 s-1 for adenosine (wild type enzyme, in 100 mM Tris-HCl buffer (pH 8.0), temperature not specified in the publication) [Plasmodium cynomolgi]; 5.6 s-1 for adenosine (wild type enzyme, in 100 mM Tris-HCl buffer (pH 8.0), temperature not specified in the publication) [Plasmodium falciparum]; 5.8 s-1 for 5'-methylthioadenosine (wild type enzyme, in 100 mM Tris-HCl buffer (pH 8.0), temperature not specified in the publication) [Plasmodium falciparum]; 6.8 s-1 for adenosine (wild type enzyme, in 100 mM Tris-HCl buffer (pH 8.0), temperature not specified in the publication) [Plasmodium knowlesi]; 12.9 s-1 for adenosine (mutant enzyme D172E, in 100 mM Tris-HCl buffer (pH 8.0), temperature not specified in the publication) [Plasmodium vivax]; 14 s-1 for adenosine (mutant enzyme D172A, in 100 mM Tris-HCl buffer (pH 8.0), temperature not specified in the publication) [Plasmodium vivax]
kcat/KM: 14 mM-1 s-1 for 5'-methylthioadenosine (wild type enzyme, in 100 mM Tris-HCl buffer (pH 8.0), temperature not specified in the publication) [Plasmodium vivax]; 23 mM-1 s-1 for 5'-methylthioadenosine (wild type enzyme, in 100 mM Tris-HCl buffer (pH 8.0), temperature not specified in the publication) [Plasmodium knowlesi]; 30 mM-1 s-1 for adenosine (wild type enzyme, in 100 mM Tris-HCl buffer (pH 8.0), temperature not specified in the publication) [Plasmodium vivax]; 36 mM-1 s-1 for 5'-methylthioadenosine (wild type enzyme, in 100 mM Tris-HCl buffer (pH 8.0), temperature not specified in the publication) [Plasmodium cynomolgi]; 50 mM-1 s-1 for 5'-methylthioadenosine (wild type enzyme, in 100 mM Tris-HCl buffer (pH 8.0), temperature not specified in the publication) [Plasmodium falciparum]; 57 mM-1 s-1 for adenosine (wild type enzyme, in 100 mM Tris-HCl buffer (pH 8.0), temperature not specified in the publication) [Plasmodium knowlesi]; 59 mM-1 s-1 for adenosine (wild type enzyme, in 100 mM Tris-HCl buffer (pH 8.0), temperature not specified in the publication) [Plasmodium gallinaceum]; 61 mM-1 s-1 for adenosine (wild type enzyme, in 100 mM Tris-HCl buffer (pH 8.0), temperature not specified in the publication) [Plasmodium cynomolgi]; 64 mM-1 s-1 for adenosine (wild type enzyme, in 100 mM Tris-HCl buffer (pH 8.0), temperature not specified in the publication) [Plasmodium falciparum]; 79 mM-1 s-1 for 5'-methylthioadenosine (wild type enzyme, in 100 mM Tris-HCl buffer (pH 8.0), temperature not specified in the publication) [Plasmodium berghei]; 82 mM-1 s-1 for adenosine (wild type enzyme, in 100 mM Tris-HCl buffer (pH 8.0), temperature not specified in the publication) [Plasmodium berghei]; 130 mM-1 s-1 for adenosine (mutant enzyme D172A, in 100 mM Tris-HCl buffer (pH 8.0), temperature not specified in the publication) [Plasmodium vivax]; 150 mM-1 s-1 for adenosine (mutant enzyme D172E, in 100 mM Tris-HCl buffer (pH 8.0), temperature not specified in the publication) [Plasmodium vivax]
Function: metabolism (ADA is a key enzyme in the pathway of hypoxanthine formation) [Plasmodium knowlesi, Plasmodium falciparum, Plasmodium berghei, Plasmodium vivax, Plasmodium gallinaceum, Plasmodium cynomolgi]
Variants: D172A (the mutant shows no activity with 5-methylthioadenosine and is not inhibited by 5'-methylthiocoformycin) [Plasmodium vivax]; D172E (the mutant shows no activity with 5-methylthioadenosine and is not inhibited by 5'-methylthiocoformycin) [Plasmodium vivax]
Crystal structure: Plasmodium vivax ADA in a complex with 5'-methylthiocoformycin is crystallized by the sitting drop vapor diffusion method, using 25% (w/v) PEG3350, 100 mM HEPES (pH 7.5), and 0.2 M MgCl2 [Plasmodium vivax]
Cloning: wild type enzyme is expressed in Escherichia coli strain TOP10, mutant enzymes are expressed in Escherichia coli strain BL21-codon plus (DE3)-RIPL [Plasmodium vivax]
Purification: Ni-NTA column chromatography [Plasmodium vivax]
Names used: ADA [Plasmodium knowlesi, Plasmodium falciparum, Plasmodium berghei, Plasmodium vivax, Plasmodium gallinaceum, Plasmodium cynomolgi]

Kaminsky, Y.; Kosenko, E. AMP deaminase and adenosine deaminase activities in liver and brain regions in acute ammonia intoxication and subacute toxic hepatitis (2010), Brain Res., 1311, 175-181.
Organisms: Rattus norvegicus
Substrates and products: adenosine + H2O -> inosine + NH3
Expression: activity of ADA in striatum and in hippocampus do not change in acute hyperammonemia as compared to control levels; up-regulated (subacute hepatitis leads to 135% increase in hepatic ADA activity, in hyperammonemic rats hepatic ADA activity is 3.2fold higher than in control animals. In the cerebellum of hyperammonemic rats ADA activity is increased by 26%. Activity of ADA in the neocortex from hyperammonemic rats is 46% higher than in control rats)
Localisation: cytosol
Source tissue: cerebellum; hippocampus; liver; neocortex; striatum
Names used: ADA

Pinheiro, F.V.; Pimentel, V.C.; De Bona, K.S.; Scola, G.; Salvador, M.; Funchal, C.; Moretto, M.B. Decrease of adenosine deaminase activity and increase of the lipid peroxidation after acute methotrexate treatment in young rats: protective effects of grape seed extract (2010), Cell Biochem. Funct., 28, 89-94.
Organisms: Rattus norvegicus
Natural substrates and products: adenosine + H2O -> inosine + NH3
Expression: down-regulated (the administration of 50 mg/kg methotrexate induces a significant decrease in the ADA activity in the cerebral cortex, kidney and liver, but not in the hippocampus)
Source tissue: cerebral cortex; hippocampus; kidney; liver; serum
Names used: ADA

Climent, N.; Martinez-Navio, J.M.; Gil, C.; Garcia, F.; Rovira, C.; Hurtado, C.; Miralles, L.; Gatell, J.M.; Gallart, T.; Mallol, J.; Lluis, C.; Franco, R. Adenosine deaminase enhances T-cell response elicited by dendritic cells loaded with inactivated HIV (2009), Immunol. Cell Biol., 87, 634-639.
Organisms: Bos taurus
Natural substrates and products: adenosine + H2O -> inosine + NH3
Source tissue: intestine
Application: medicine (ADA is an adjuvant for a dendritic cell-based vaccine against HIV. ADA potentiates human T-lymphocyte proliferation 4.5fold in co-cultures of HIV-inactivated-pulsed dendritic cells and autologous T cells of HIV-1-infected individuals. ADA enhances cytokine secretion in co-cultures of HIV-pulsed dendritic cells with T cells)
Names used: ADA

Toth, A.M.; Li, Z.; Cattaneo, R.; Samuel, C.E. RNA-specific adenosine deaminase ADAR1 suppresses measles virus-induced apoptosis and activation of protein kinase PKR (2009), J. Biol. Chem., 284, 29350-29356.
Organisms: Homo sapiens
Function: malfunction (apoptosis is enhanced in ADAR1-deficient cells following infection with wild type and V knockout measles virus but not following infection with C knockout measles virus or treatment with tumor necrosis factor-alpha or staurosporine); physiological function (ADAR1 is a proviral, antiapoptotic host factor in the context of measles virus infection. ADAR1 enhances the growth of measles virus. ADAR1 suppresses wild type and V knockout measles virus-induced apoptosis. ADAR1 does not protect against tumor necrosis factor-alpha- or staurosporine-induced apoptosis. ADAR1 suppresses wild type and V knockout measles virus-induced protein kinase regulated by RNA activation. ADAR1 suppresses interferon regulatory transcription factor-3 activation by wild type and V knockout measles viruses)

Wu, X.H.; Zou, G.L.; Quan, J.M.; Wu, Y.D. A theoretical study on the catalytic mechanism of Mus musculus adenosine deaminase (2010), J. Comput. Chem., 31, 2238-2247.
Organisms: Mus musculus
Protein: Ada (P03958)
Substrates and products: 2'-deoxyadenosine + H2O => 2'-deoxyinosine + NH3; adenosine + H2O => inosine + NH3
Names used: ADA

Zavialov, A.V.; Gracia, E.; Glaichenhaus, N.; Franco, R.; Zavialov, A.V.; Lauvau, G. Human adenosine deaminase 2 induces differentiation of monocytes into macrophages and stimulates proliferation of T helper cells and macrophages (2010), J. Leukoc. Biol., 88, 279-290.
Organisms: Homo sapiens
Protein: ADA (P00813), ADA2 (Q9NZK5)
Substrates and products: adenosine + H2O -> inosine + NH3
Inhibitors (-): (+)-erythro-9-(2-hydroxy-3-nonyl)adenine (specific inhibitor of ADA1); coformycin (complete inhibition of ADA2 at 1 mM)
Function: physiological function (isozyme ADA1 does not induce T cell-dependent differentiation of monocytes into macrophages); physiological function (isozyme ADA2 but not ADA1 induces T cell-dependent differentiation of monocytes into macrophages and stimulates macrophage proliferation. ADA2 exhibits a growth factor activity and increases proliferation of CD4+ T cells. ADA2 binds to cells via proteoglycans and adenosine receptors)
Expression: down-regulated (interferon gamma inhibits secretion of ADA2 by macrophages)
Source tissue: B-lymphocyte; monocyte (ADA2 is secreted by promonocytic cell lines and blood monocytes differentiated into macrophages and dendritic cells); THP-1 cell; U-937 cell
Cloning: isozyme ADA2 is expressed in S2 Drosophila cells
Purification: recombinant isozyme ADA2 is purified by heparin affinity column chromatography, Ni-chelate column chromatography, and gel filtration
Application: medicine (ADA2 is a drug candidate to modulate the immune responses during inflammation and cancer. ADA2 and its inhibitors are drug candidates to activate the immune systems of immunocompromised patients and to treat various types of blood cancers)
Names used: ADA1 (isozyme); ADA2 (isozyme); adenosine deaminase 1 (isozyme); adenosine deaminase 2 (isozyme)

Wang, Y.; Samuel, C.E. Adenosine deaminase ADAR1 increases gene expression at the translational level by decreasing protein kinase PKR-dependent eIF-2alpha phosphorylation (2009), J. Mol. Biol., 393, 777-787.
Organisms: Homo sapiens
Function: physiological function (ADAR1 deaminase increases exogenous gene expression at the translational level by decreasing protein kinase regulated by RNA-dependent eIF-2alpha phosphorylation)

Niu, W.; Shu, Q.; Chen, Z.; Mathews, S.; Di Cera, E.; Frieden, C. The role of Zn2+ on the structure and stability of murine adenosine deaminase (2010), J. Phys. Chem. B, 114, 16156-16165.
Organisms: Mus musculus
Protein: Ada (P03958)
Substrates and products: adenosine + H2O -> inosine + NH3
Metals and ions: Zn2+ (ADA contains a tightly bound Zn2+ which is required for activity, the stability of the protein is decreased significantly in the absence of Zn2+)
Subunits: monomer (1 * 40000)
Molecular weight: 40000 Da (1 * 40000)
Crystal structure: holo- and apo-ADA, hanging drop vapor diffusion method, using 20% (w/v) PEG 3350 and 200 mM ammonium sulfate, pH 4.7 for apo-ADA or 25% (w/v) PEG 6000, 20 mM Tris-HCl and pH 8.5 for holo-ADA
Names used: ADA

Senger, M.R.; Rosemberg, D.B.; Seibt, K.J.; Dias, R.D.; Bogo, M.R.; Bonan, C.D. Influence of mercury chloride on adenosine deaminase activity and gene expression in zebrafish (Danio rerio) brain (2010), Neurotoxicology, 31, 291-296.
Organisms: Danio rerio
Substrates and products: adenosine + H2O -> inosine + NH3
Metals and ions: there are no significant changes in ADA activity in the presence of cadmium acetate, potassium dichromate, lead acetate, zinc chloride, copper sulfate, cobalt chloride, and manganese chloride
Inhibitors (-): HgCl2 (inhibition of ADA activity is observed in the soluble fraction at 0.005-0.25 mM HgCl2 (84.6-92.6% respectively), whereas inhibition occurs at 0.005-0.25 mM in membrane fractions (20.9-26% respectively). The inhibition is partially or fully abolished by 0.5 mM dithiothreitol or EDTA)
Expression: HgCl2 does not alter ADA gene expression
Localisation: membrane; soluble
Source tissue: brain
Names used: ADA

da Silva, A.S.; Belle, L.P.; Bitencourt, P.E.; Souza, V.C.; Costa, M.M.; Oliveira, C.B.; Jaques, J.A.; Leal, D.B.; Moretto, M.B.; Mazzanti, C.M.; Lopes, S.T.; Monteiro, S.G. Activity of the enzyme adenosine deaminase in serum, erythrocytes and lymphocytes of rats infected with Trypanosoma evansi (2010), Parasitology, 138, 201-208.
Organisms: Rattus norvegicus
Natural substrates and products: adenosine + H2O -> inosine + NH3
Expression: down-regulated (ADA activity is reduced in serum and erythrocytes in rats infected with Trypanosoma evansi compared to non-infected rats. ADA activity in lymphocytes is decreased after 4 days, when the parasitaemia is high and increases after 20 days, when the number of circulating parasites is low)
Source tissue: erythrocyte; lymphocyte; serum
Names used: ADA

Aghaei, M.; Karami-Tehrani, F.; Salami, S.; Atri, M. Diagnostic value of adenosine deaminase activity in benign and malignant breast tumors (2010), Arch. Med. Res., 41, 14-18.
Organisms: Homo sapiens
Source tissue: breast; breast cancer cell
Application: medicine (the mean values for total ADA and ADA2 activities in the serum and tumor of benign breast disease and breast cancer are significantly higher than those of healthy controls)
Names used: ADA1; adenosine deaminase

Kamat, S.S.; Bagaria, A.; Kumaran, D.; Holmes-Hampton, G.P.; Fan, H.; Sali, A.; Sauder, J.M.; Burley, S.K.; Lindahl, P.A.; Swaminathan, S.; Raushel, F.M. Catalytic mechanism and three-dimensional structure of adenine deaminase (2011), Biochemistry, 50, 1917-1927.
Organisms: Plasmodium vivax
Substrates and products: adenosine + H2O -> inosine + NH3
Inhibitors (-): (2S,3R)-3-(6-amino-9H-purin-9-yl)nonan-2-ol
Ki: 0.0009 mM for (2S,3R)-3-(6-amino-9H-purin-9-yl)nonan-2-ol (mutant D172A, pH 7.5, 30°C); 0.0019 mM for (2S,3R)-3-(6-amino-9H-purin-9-yl)nonan-2-ol (wild-type, pH 7.5, 30°C)
KM: 0.071 mM for adenosine (wild-type, pH 7.5, 37°C)
Variants: D172 (mutant is 40% less active than the wild-type. Mutant is more thightly bound to erythro-9-(2-hydroxy-3-nonly)adenine (Ki: 0.0009 mM) than wild-type)
pH optimum: 7.5 (assay at)
Temperature optimum: 30 °C (assay at)
Names used: PvADA